Organism: Arabidopsis thaliana
Source: AGRIS AtRegNet

Targets (2):
- PGSIP1 (AT3G18660), plant glycogenin-like starch initiation protein 1: direct, Taylor-Teeples et al. 2014, PMID 25533953
- GLP10 (AT3G62020), germin-like protein 10: direct, Taylor-Teeples et al. 2014, PMID 25533953

Regulon: GATA4 regulon
Regulator gene: AT3G60530, GATA transcription factor 4
